4-hydroxyisoleucine
Homo sapiens, Comparative Toxicogenomics Database, MeSH C104672

4-hydroxyisoleucine results in increased phosphorylation of protein:
- AKT1, GSK3A, GSK3B, INSR, SLC2A2 (PMID 26835874)

4-hydroxyisoleucine results in increased expression of protein:
- IRS1, SLC2A4, TIMP3 (PMID 26352439)

4-hydroxyisoleucine results in decreased expression of mRNA:
- ACACA, FAS (PMID 32347045)

4-hydroxyisoleucine results in decreased expression of protein:
- ADAM17, TNF (PMID 26352439)

4-hydroxyisoleucine results in increased expression of mRNA:
- PPARG (PMID 32347045)

Interactions in context:
- 4-hydroxyisoleucine results in decreased phosphorylation of and results in decreased expression of IRS1 protein modified form (PMID 26352439)

Effects on cell and tissue processes:
- [sodium arsenite affects amino acid metabolic process] which results in increased abundance of 4-hydroxyisoleucine, in Hep G2 Cells (PMID 38734222)
- [4-hydroxyisoleucine results in increased negative regulation of tumor necrosis factor production] which results in decreased expression of TNF protein, in Hep G2 Cells (PMID 26352439)
- [bufalin affects organophosphate metabolic process] which results in decreased abundance of 4-hydroxyisoleucine, in A549 Cells (PMID 36924737)
- 4-hydroxyisoleucine promotes the reaction [Glucose results in increased positive regulation of insulin secretion involved in cellular response to glucose stimulus], in Islets of Langerhans (PMID 9519714)
